N0-N1a:*-C5a:*-*
KEGG reaction class RC02798 (atom-type changes at the reaction centre, the different atoms and the matched atoms)

## Substrate-product pairs
* Ammonia / L-Glutamine
* Ammonia / Urea
* Ammonia / L-Asparagine

## Reactions
* Urea + H2O <=> CO2 + 2 Ammonia (R00131)
* ATP + L-Glutamate + Ammonia <=> ADP + Orthophosphate + L-Glutamine (R00253)
* L-Glutamine + H2O <=> L-Glutamate + Ammonia (R00256)
* L-Asparagine + H2O <=> L-Aspartate + Ammonia (R00485)
* Urea + 2 H2O <=> HCO3- + 2 Ammonia (R13420)

## Pathways
* Arginine biosynthesis (rn00220)
* Purine metabolism (rn00230)
* Alanine, aspartate and glutamate metabolism (rn00250)
* Nitrogen metabolism (rn00910)
* Biosynthesis of secondary metabolites (rn01110)
* Microbial metabolism in diverse environments (rn01120)

## Orthologs
* L-asparaginase [EC:3.5.1.1] (K01424)
* glutaminase [EC:3.5.1.2] (K01425)
* urease [EC:3.5.1.5] (K01427)
* urease subunit alpha [EC:3.5.1.5] (K01428)
* urease subunit beta [EC:3.5.1.5] (K01429)
* urease subunit gamma [EC:3.5.1.5] (K01430)
* glutamine synthetase [EC:6.3.1.2] (K01915)
* carbamoyl-phosphate synthase [EC:6.3.5.5] (K01954)
* carbamoyl-phosphate synthase large subunit [EC:6.3.5.5] (K01955)
* carbamoyl-phosphate synthase small subunit [EC:6.3.5.5] (K01956)
* glutamin-(asparagin-)ase [EC:3.5.1.38] (K05597)
* carbamoyl-phosphate synthase / aspartate carbamoyltransferase / dihydroorotase [EC:6.3.5.5 2.1.3.2 3.5.2.3] (K11540)
* carbamoyl-phosphate synthase / aspartate carbamoyltransferase [EC:6.3.5.5 2.1.3.2] (K11541)
* L-asparaginase / beta-aspartyl-peptidase [EC:3.5.1.1 3.4.19.5] (K13051)
* urease subunit gamma/beta [EC:3.5.1.5] (K14048)
* phosphoribosylformylglycinamidine synthase subunit PurQ / glutaminase [EC:6.3.5.3 3.5.1.2] (K23265)
